# PDCD6IP (programmed cell death 6 interacting protein)

Organism: Homo sapiens
Source: PhosphoSitePlus regulatory sites

Modified sites with a known effect (4):
- Y319 phosphorylation: KKDNDFIyHDRVPDL | domain BRO1 | function: molecular association, regulation; protein conformation | process: cell adhesion, altered | protein binding: Pyk2 (induced); Src iso1 (induced); Alix (disrupted); FAK (induced) | PMID 12771190; 15557335; 34688656
- K501 ubiquitylation: NFRTVLDkAVQADGQ | domain ALIX_LYPXL_bnd | function: molecular association, regulation; ubiquitination | note: interaction with Gag and Alix | PMID 30760577
- S718 phosphorylation: QSIAREPsAPSIPTP | function: molecular association, regulation | process: cell cycle regulation | protein binding: Alix (disrupted) | note: EIAV budding, cytokinetic abscission | PMID 26859355
- S721 phosphorylation: AREPSAPsIPTPAYQ | function: molecular association, regulation | process: cell cycle regulation | protein binding: Alix (disrupted) | note: EIAV budding, cytokinetic abscission | PMID 26859355

Protein type: Adaptor/scaffold; Apoptosis
UniProt: Q8WUM4
